(Glc)1 (LFuc)1
KEGG glycan G09937

Properties:
* Mass: 326.3
* Composition: (Glc)1 (LFuc)1

Cross-references:
* CCSD
* GlyTouCan: G90037CR
* JCGGDB: JCGG-STR015044
